Reaction: 1,2-Diacyl-sn-glycerol(16:1(9Z)/16:2(9Z,12Z)) (MNXM1091521) + Digalactosyldiacylglycerol (1-(9Z)-octadecenoyl,2-(9Z)-hexadecenoyl, 18:1(9Z)/16:1(9Z)) (MNXM146384) = 1,2-Diacyl-3-O-galactosyl-sn-glycerol(16:1(9Z)/16:2(9Z,12Z)) (MNXM1093367) + Monogalactosyldiacylglycerol (1-(9Z)-octadecenoyl,2-(9Z)-hexadecenoyl, 18:1(9Z)/16:1(9Z)) (MNXM147159)
Not balanced or not checked.
Compounds:
- 1,2-Diacyl-sn-glycerol(16:1(9Z)/16:2(9Z,12Z)) (MNXM1091521; biggM:12dgr1619Z162n4)
- Digalactosyldiacylglycerol (1-(9Z)-octadecenoyl,2-(9Z)-hexadecenoyl, 18:1(9Z)/16:1(9Z)) (MNXM146384; biggM:dgdg1819Z1619Z)
- 1,2-Diacyl-3-O-galactosyl-sn-glycerol(16:1(9Z)/16:2(9Z,12Z)) (MNXM1093367; biggM:mgdg1619Z162n4)
- Monogalactosyldiacylglycerol (1-(9Z)-octadecenoyl,2-(9Z)-hexadecenoyl, 18:1(9Z)/16:1(9Z)) (MNXM147159; biggM:mgdg1819Z1619Z)

The same reaction in each source database:
- BiGG: Digalactosyldiacylglycerol (1-(9Z)-octadecenoyl,2-(9Z)-hexadecenoyl, 18:1(9Z)/16:1(9Z)) + 1,2-Diacyl-sn-glycerol(16:1(9Z)/16:2(9Z,12Z)) = Monogalactosyldiacylglycerol (1-(9Z)-octadecenoyl,2-(9Z)-hexadecenoyl, 18:1(9Z)/16:1(9Z)) + 1,2-Diacyl-3-O-galactosyl-sn-glycerol(16:1(9Z)/16:2(9Z,12Z))

Names: Galactolipid galactosyltransferase(18:1(9Z)/16:1(9Z))

Source identifiers: BiGG GGGT_OLE_HDE_10_h
MetaNetX MNXR157698
